Diagram of the potential neuropathology and mechanisms of TSC‐related epilepsy
NEAT1 Promotes Epileptogenesis in Tuberous Sclerosis Complex. Suhui Kuang, et al. Adv Sci (Weinh). 2026 Jan;13(1). PMC12767121, F1

A diagram of the potential neuropathology and mechanisms of TSC‐related epilepsy. A) Excessive activation of mTOR pathway causes excessive cell growth, abnormal protein synthesis, and neuronal excitability, contributing to the formation of epileptogenic tubers, subependymal giant cell astrocytomas (SEGA), and subependymal nodules (SENs), which are hallmark features of TSC. B) The PI3K‐AKT‐TSC1/TSC2 complex‐mTORC1‐4EBP1/S6K pathway plays a critical role in regulating cell growth, metabolism, and survival, and its dysregulation is central to the pathogenesis of tuberous sclerosis complex (TSC). This pathway is initiated by PI3K activation through upstream signals like IGF, which activates AKT by PIP3. Once activated, AKT phosphorylates and inactivates the TSC1/TSC2 complex, which normally inhibits Rheb, a small GTPase that activates mTORC1. As a result, mTORC1 is activated and phosphorylates key downstream targets like 4EBP1 and S6K, which promote protein synthesis, cell growth, and metabolic processes. Additionally, mTORC1 regulates the PI3K/AKT pathway through negative feedback mechanisms. In TSC, mutations in the TSC1 or TSC2 genes impair the TSC complex's function, leading to uncontrolled mTORC1 activation. C) The underlying epileptogenic mechanisms involve neuronal dysfunction resulting from the cortical dyslamination in epileptogenic tubers, as well as the disruption of neurotransmitter receptor function and potassium ion channel imbalance, which leads to excessive neuronal excitability and seizures. Additionally, oxidative stress and inflammation further contribute to neuronal damage and excitability in these areas

Automatic matches of the figure's words to Homo sapiens gene names (unchecked): DEPTOR, RICTOR, MTOR, MLST8, INS, PTEN, TSC2, TSC1, RHEB, NEAT1
Automatic matches of the figure's words to Mus musculus gene names (unchecked): Deptor, Rictor, Mtor, Mlst8, Pten, Tsc2, Tsc1, Rheb, Neat1
